4-hydroxyphenylethanol:NAD+ oxidoreductase
KEGG reaction R04304

## Equation
4-Hydroxyphenylethanol + NAD+ <=> 4-Hydroxyphenylacetaldehyde + NADH + H+

## Compounds
* NAD+ (C00003, C21H28N7O14P2)
* NADH (C00004, C21H29N7O14P2)
* H+ (C00080, H)
* 4-Hydroxyphenylacetaldehyde (C03765, C8H8O2)
* 4-Hydroxyphenylethanol (C06044, C8H10O2)

## Substrate-product pairs
* NAD+ / NADH (RC00001)
* 4-Hydroxyphenylacetaldehyde / 4-Hydroxyphenylethanol (RC00087)

## Pathways
* Tyrosine metabolism (map00350)
* Metabolic pathways (map01100)

## Enzymes
* aryl-alcohol dehydrogenase (EC 1.1.1.90)

## Orthologs
* aryl-alcohol dehydrogenase (K00055)
